Organism: Homo sapiens
Source: UniProt family, subfamily

Members (6):
EPX, LPO, MPO, PXDN, PXDNL, TPO

Category: XPO